ALDH3B2 (Homo sapiens): relations recorded in Comparative Toxicogenomics Database
Pathway Commons computed the links between genes from records about chemicals. Many just mean that two genes share a chemical or a treatment in the cited papers.

ALDH3B2 has its expression controlled by NOG [PMID 27188386]; TGFB1 [PMID 30165855].
ALDH3B2 is affected by 17beta-estradiol [PMID 20660070, 30165855]; 2,2',4,4',5,5'-hexachlorobiphenyl [PMID 20638727]; Arsenic [PMID 25304211, 32525701]; Resveratrol [PMID 19167446]; aflatoxin B1 [PMID 30157460]; antimonite [PMID 32076005]; arsenite(3-) [PMID 32076005]; benzo[a]pyrene [PMID 27901495, 35870112]; benzo[e]pyrene [PMID 30157460]; beta-naphthoflavone [PMID 32858204]; bisphenol A [PMID 31601247]; calcitriol [PMID 26485663]; coumestrol [PMID 19167446]; dorsomorphin [PMID 27188386]; formaldehyde [PMID 27905399]; fulvestrant [PMID 31601247]; isotretinoin [PMID 20436886]; mercury dibromide [PMID 26272509, 27188386]; methapyrilene [PMID 30157460]; mifepristone [PMID 17584828]; progesterone [PMID 20660070]; silicon dioxide [PMID 25351596]; sodium dodecyl sulfate [PMID 31734321]; valproic acid [PMID 26272509, 27188386, 29154799].